Type: synthetic organic

Targets:
- Sodium/glucose cotransporter 1 [SLC5A1] (inhibitor, inhibition, non-selective; pKi 5.1; human; PMID 17050778)
- Sodium/glucose cotransporter 2 [SLC5A2] (inhibitor, inhibition, non-selective; pKi 6.8; human; PMID 17050778)

Ligand: sergliflozin